Relations of Homo sapiens CAAP1 in PhosphoSitePlus, through Pathway Commons

CAAP1 has its phosphorylation controlled by CHEK1 [PMID 18318008, 18452278, 18669648, 19413330, 19651622, 19664995 and 28 more].